PITX3
Organism: Homo sapiens
Identifier: O75364
Protein name: Pituitary homeobox 3

Regulation collected from pathway and interaction resources:
1. FOXP1 (Forkhead box protein P1) induces transcription of PITX3 [ExTRI, PAZAR, SIGNOR, DoRothEA confidence D; PMID 20175877]
2. LMX1A (LIM homeobox transcription factor 1-alpha) induces transcription of PITX3 [GOA; PMID 19951692]
3. hsa-miR-133b targets the mRNA of PITX3 [miR2Disease, miRTarBase, miRecords; PMID 17761882]

Intercellular roles and location: intracellular